A drug

Properties:
Formula: C2H4Cl3O4P
Exact mass: 227.8913
Mol weight: 229.38

Efficacy:
Sedative-hypnotic

Interactions:
DDI search

This drug is Triclofos (INN).
KEGG drug D08634
Also called: Neguvon [veterinary] (TN)

Classification:
Anatomical Therapeutic Chemical (ATC) classification > N NERVOUS SYSTEM > N05 PSYCHOLEPTICS > N05C HYPNOTICS AND SEDATIVES > N05CM Other hypnotics and sedatives > N05CM07 Triclofos

Comment:
Same as: C07165
ATC code: N05CM07
Chemical structure group: DG00925
Product (DG00925): D00388<JP>

Cross-references:
CAS: 306-52-5
PubChem: 96025318
ChEBI: 9695
LigandBox: D08634
J-GLOBAL: J5.500J
